Class: enzyme

Ligands:
- BPKDi (inhibitor, inhibition, family selective; pIC50 8.1; human; PMID 20018189)
- CRT 0066101 (inhibitor, inhibition, family selective; pIC50 8.6; human; PMID 20442301)

Target: protein kinase D2
Family: Protein kinase D (PKD) family
Genes: human PRKD2; mouse Prkd2; rat Prkd2